Kinetic measurements of one enzymatic reaction
Homo sapiens: enzyme, SLC22A2 (O15244). Source: Identification of the endogenous key substrates of the human organic cation transporter OCT2 and their implication in function of dopaminergic neurons (PMID 17460754).
  forward direction; tissue kidney

Reaction: Tyramine <-> Tyramine (SABIO-RK)